A lipid-related gene of Rattus norvegicus (LIPID MAPS Proteome Database).

KEGG pathways: Fat digestion and absorption; Glycerolipid metabolism; Glycerophospholipid metabolism; Metabolic pathways; Triacylglycerol biosynthesis
Reactome pathways: ChREBP activates metabolic gene expression; Fatty acid, triacylglycerol, and ketone body metabolism; Glycerophospholipid biosynthesis; Integration of energy metabolism; Metabolism; Metabolism of lipids and lipoproteins; Phospholipid metabolism; Synthesis of PA; Triglyceride Biosynthesis
GO function: 1-acylglycerol-3-phosphate O-acyltransferase activity (ISS)
GO process: phosphatidic acid biosynthetic process (IEA); positive regulation of cytokine production (IEA)
GO component: endoplasmic reticulum (ISS); membrane (IEA)
Domains: 1-acyl-sn-glycerol-3-phosphate acyltransferase; Phospholipid/glycerol acyltransferase

Name of this entry: Agpat1, 1-acylglycerol-3-phosphate O-acyltransferase 1 (Rattus norvegicus).